Pathway figure: Modular map of Bradykinin-mediated inflammatory signaling network
Paper: A modular map of Bradykinin-mediated inflammatory signaling network. D. A. B. Rex, et al. J Cell Commun Signal. 2022 Jun;16(2):301-310. PMC8554507, F1
Possible Homo sapiens genes, matched automatically to the figure's text: DES, HRAS, RASA2, OSCAR, CHUK, RELA, VEGFA, PPIA, PTK2, GNG2, GNB1, GNAQ, GNAS, MAPT, GNA11, MLC1, PIK3CA, MTOR, CLCA4, PXN, PTGS1, CAST, BAX

Caption: Schematic representation of bradykinin mediated signaling pathway. The signaling pathway map represents molecules involved in ligand-receptor interactions and bradykinin-activated downstream molecular events including molecular association, catalysis, translocation, and gene regulation events. Information regarding the post-translational modification site and the residue is also shown in the pathway.
